Plcg2, phospholipase C, gamma 2 (Mus musculus)

Lipid-related gene in the LIPID MAPS Proteome Database (LMP000856). Gene ID 234779. UniProt Q8CIH5.

Synonyms: PLCgamma2; Plcg-2
Alternate names: 1-phosphatidylinositol 4,5-bisphosphate phosphodiesterase gamma-2; PLC-gamma-2; phospholipase C-gamma-2; phosphoinositide phospholipase C-gamma-2; 1-phosphatidylinositol-4,5-bisphosphate phosphodiesterase gamma-2
Map Location: 8 E1 8 64.26 cM
EC Number: 3.1.4.11
Catalytic Activity: 1-phosphatidyl-1D-myo-inositol 4,5- bisphosphate + H(2)O = 1D-myo-inositol 1,4,5-trisphosphate + diacylglycerol.
Cofactor: Name=Ca(2+); Xref=ChEBI:CHEBI:29108; Evidence={ECO:0000250};
Function: The production of the second messenger molecules diacylglycerol (DAG) and inositol 1,4,5-trisphosphate (IP3) is mediated by activated phosphatidylinositol-specific phospholipase C enzymes. It is a crucial enzyme in transmembrane signaling (By similarity). {ECO:0000250}.
Ptm: Phosphorylated on tyrosine residues by BTK and SYK; upon ligand-induced activation of a variety of growth factor receptors and immune system receptors. Phosphorylation leads to increased phospholipase activity (By similarity). Phosphorylated on tyrosine residues by CSF1R. {ECO:0000250, ECO:0000269 PubMed:17947660, ECO:0000269 PubMed:9312046}.
Similarity: Contains 1 C2 domain. {ECO:0000255 PROSITE- ProRule:PRU00041}.
Similarity: Contains 1 PH domain. {ECO:0000255 PROSITE- ProRule:PRU00145}.
Similarity: Contains 1 PI-PLC X-box domain. {ECO:0000255 PROSITE- ProRule:PRU00270}.
Similarity: Contains 1 PI-PLC Y-box domain. {ECO:0000255 PROSITE- ProRule:PRU00271}.
Similarity: Contains 1 SH3 domain. {ECO:0000255 PROSITE- ProRule:PRU00192}.
Similarity: Contains 2 SH2 domains. {ECO:0000255 PROSITE- ProRule:PRU00191}.
Subunit: Interacts (via SH2 domain) with CSF1R (tyrosine phosphorylated). {ECO:0000269 PubMed:9312046}.
KEGG pathways: Inflammatory mediator regulation of TRP channels; Platelet activation; Ras signaling pathway; Thyroid hormone signaling pathway
GO function: phosphatidylinositol phospholipase C activity (ISS); phospholipase C activity (TAS); signal transducer activity (IEA)
GO process: activation of store-operated calcium channel activity (IMP); B cell differentiation (IMP); B cell receptor signaling pathway (IMP); follicular B cell differentiation (IMP); inositol trisphosphate biosynthetic process (IDA); intracellular signal transduction (IEA); negative regulation of programmed cell death (IMP); phosphatidylinositol biosynthetic process (ISS); phospholipid catabolic process (IEA); regulation of gene expression (IMP); release of sequestered calcium ion into cytosol (IMP); response to lipopolysaccharide (IDA); T cell receptor signaling pathway (IDA)
GO component: cytosol (IMP); extracellular vesicular exosome (IEA); plasma membrane (ISS)
Domains: 1-phosphatidylinositol 4,5-bisphosphate phosphodiesterase gamma-2; C2 domain; PLC-like phosphodiesterase, TIM beta/alpha-barrel domain; Phosphatidylinositol-4, 5-bisphosphate phosphodiesterase gamma; Phosphoinositide phospholipase C family; Phospholipase C, phosphatidylinositol-specific , X domain; Phospholipase C, phosphatidylinositol-specific, Y domain; Phospholipase C, phosphoinositol-specific, EF-hand-like; Pleckstrin homology domain; Pleckstrin homology-like domain; SH2 domain; SH3_domain